Automatic matches of the figure's words to Homo sapiens gene names (unchecked): CXCR4, IL6, IL33, CD4, TH, TSLP, CCR7, TLR2, TLR4, IFNG, IFITM3, ICAM1, RHOB, RHO, NLRP3, PDC, GSDMD, CGAS, HMGB1, SNAR-E, STXBP2

Caption: Inflammatory and immunoregulatory role of megakaryocytes in sepsis. Megakaryocytes participate in host defense system by producing immunoregulatory platelets and interact with other immune cells through cytokines, cell–cell interaction and EVs. Lung megakaryocytes perform APC-like phenotype, while megakaryocytes in spleen and bone marrow show enhanced megakaryopoiesis and thrombopoiesis under infection. Targeting cGAS-STING signaling pathway and pyroptosis in megakaryocytes/platelets demonstrates diagnostic and therapeutic value for sepsis
Paper: Megakaryocyte in sepsis: the trinity of coagulation, inflammation and immunity. Tianzhen Hua, et al. Crit Care. 2024;28(NA). PMC11689543, F5
Pathway figure: Inflammatory and immunoregulatory role of megakaryocytes in sepsis
